Organism: Homo sapiens
Source: PhosphoSitePlus regulatory sites

Modified sites with a known effect (2):
- Y635 phosphorylation: IVINPNAyDNLAIYK | function: molecular association, regulation | process: cell motility, induced; cell growth, induced; cytoskeletal reorganization | protein binding: GRB2 (induced); SHC1 (induced); tensin 3 (induced) | PMID 23378338; 35687021
- Y665 phosphorylation: TSVISHTyEEIETES | function: intracellular localization | process: cell motility, induced; cell adhesion, induced | note: Src activity is required for SgK269 localization to focal adhesions and SgK269 adhesion effects. | PMID 23105102

Protein: PEAK1 (pseudopodium enriched atypical kinase 1)
Protein type: EC 2.7.10.2; KINASE; Kinase, protein; Protein kinase, Other; Protein kinase, Ser/Thr (non-receptor)
UniProt: Q9H792
